# Quinones

SwissLipids class SLM:000508865.
Parent class: Prenol Lipids
ChEBI: CHEBI:36141
Lipid structures in the class: 1